# (D/LMan)1 (LRha)1 (Man)2 (P)1
KEGG glycan G07545

Properties
  Mass: 730.6
  Composition: (D/LMan)1 (LRha)1 (Man)2 (P)1

Cross-references
  CCSD
  GlyTouCan: G01201QH
  JCGGDB: JCGG-STR013284
